# Telmisartan and amlodipine besilate (JP19)
KEGG drug D09743
Also called: Telmisartan and amlodipine besylate; Micamlo (TN); Twynsta (TN)

## Properties
* Component: Telmisartan, Amlodipine besilate

## Efficacy
* Antihypertensive

## Diseases
* Hypertension

## Metabolism
* Enzyme: CYP3A4, UGT

## Interactions
* Drug interaction

## Class
* Cardiovascular agent
* DG01925  Renin-angiotensin system inhibitor
* DG03231  Antihypertensive
* Metabolizing enzyme substrate
* DG01633  CYP3A/CYP3A4 substrate
* DG02913  CYP3A4 substrate
* DG02924  UGT substrate

## Classification
* Anatomical Therapeutic Chemical (ATC) classification > C CARDIOVASCULAR SYSTEM > C09 AGENTS ACTING ON THE RENIN-ANGIOTENSIN SYSTEM > C09D ANGIOTENSIN II RECEPTOR BLOCKERS (ARBs), COMBINATIONS > C09DB Angiotensin II receptor blockers (ARBs) and calcium channel blockers > C09DB04 Telmisartan and amlodipine
* USP drug classification > Cardiovascular Agents > Cardiovascular Agents, Combinations > Amlodipine Besylate/ Telmisartan
* Therapeutic category of drugs in Japan > 2  Agents affecting individual organs > 21  Cardiovascular agents > 214  Antihypertensives > 2149  Others
* Drug groups > Cardiovascular agent > DG01925  Renin-angiotensin system inhibitor
* Drug groups > Cardiovascular agent > DG03231  Antihypertensive
* Drug groups > Metabolizing enzyme substrate > DG01633  CYP3A/CYP3A4 substrate > DG02913  CYP3A4 substrate
* Drug groups > Metabolizing enzyme substrate > DG02924  UGT substrate
* Drug classes > Cardiovascular agent > DG03231  Antihypertensive
* Drugs listed in the Japanese Pharmacopoeia > Chemicals
* New drug approvals in Europe [br08329.html] > European public assessment reports (EPAR) authorised medicine
* Drug metabolizing enzymes and transporters [br08309.html] > Drug metabolizing enzymes

## Comment
* Telmisartan is primarily metabolized by UDP-glucuronosyltransferase (UGT).
* Amlodipine is primarily metabolized by CYP3A4.
* Therapeutic category: 2149
* ATC code: C09DB04
* Product: D09743<JP/US>

## Cross-references
* PubChem: 124490483
